Relations of Homo sapiens PDXP in Recon X, through Pathway Commons
Pathway Commons derived these pairs by rule from the database's reactions. Any PMIDs belong to those reactions, and may not test the pair.

PDXP catalyses a step that follows the step catalysed by PNPO [PMID 6380540, 8132548, 12824491, 14522954, 15182361].
PDXP catalyses a step that precedes the step catalysed by AOX1 [PMID 6380540, 14522954].
PDXP controls consumption of pyridoxal 5'-phosphate(2-) [PMID 6380540, 8132548, 14522954]; pyridoxamine 5'-phosphate(1-) [PMID 6380540, 14522954]; pyridoxine 5'-phosphate(2-) [PMID 6380540, 14522954].
PDXP controls production of pyridoxal [PMID 6380540, 8132548, 14522954]; pyridoxaminium(1+) [PMID 6380540, 14522954]; pyridoxine [PMID 6380540, 14522954].